OCT1 (SGD:S000001617)
Organism: Saccharomyces cerevisiae S288C
Type: Gene Ontology causal activity model

Annotated activities:
- OCT1 has metalloendopeptidase activity [PMID 8831696]
- OCT1 acts in mitochondrial protein processing [PMID 8035833]
- OCT1 acts in intracellular iron ion homeostasis [PMID 10332043]
- OCT1 acts in protein stabilization [PMID 21525245]
- OCT1 has zinc ion binding [PMID 30358795]
Other statements:
- OCT1 (located in mitochondrial matrix) [PMID 8035833]
- OCT1 (located in mitochondrion) [PMID 16823961]